Htr6 (MGI:MGI:1196627)
Organism: Mus musculus
Type: Gene Ontology causal activity model

Other statements:
- Htr6 (located in cilium) [PMID 22179047]